AGPAT5, 1-acylglycerol-3-phosphate O-acyltransferase 5 (Homo sapiens)

Lipid-related gene in the LIPID MAPS Proteome Database (LMP001764). Gene ID 55326. UniProt Q9NUQ2.

Synonyms: 1AGPAT5; LPAATE
Alternate names: 1-acyl-sn-glycerol-3-phosphate acyltransferase epsilon; 1-AGPAT 5; 1-AGP acyltransferase 5; lysophosphatidic acid acyltransferase epsilon; 1-acylglycerol-3-phosphate O-acyltransferase 5 (lysophosphatidic acid acyltransferase, epsilon)
Map Location: 8p23.1
EC Number: 2.3.1.51
Summary: This gene encodes a member of the 1-acylglycerol-3-phosphate O-acyltransferase family. This integral membrane protein converts lysophosphatidic acid to phosphatidic acid, the second step in de novo phospholipid biosynthesis. A pseudogene of this gene is present on the Y chromosome. [provided by RefSeq, Aug 2014]
Biophysicochemical Properties: Kinetic parameters: KM=5.52 uM for LPA sn-1 C18:1; KM=16.30 uM for C18:1-CoA; Vmax=2.42 nmol/min/mg enzyme toward LPA sn-1 C18:1; Vmax=1.22 nmol/min/mg enzyme toward C18:1-CoA;
Catalytic Activity: Acyl-CoA + 1-acyl-sn-glycerol 3-phosphate = CoA + 1,2-diacyl-sn-glycerol 3-phosphate.
Function: Converts lysophosphatidic acid (LPA) into phosphatidic acid by incorporating an acyl moiety at the sn-2 position of the glycerol backbone. Acts on LPA containing saturated or unsaturated fatty acids C15:0-C20:4 at the sn-1 position using C18:1-CoA as the acyl donor. Also acts on lysophosphatidylethanolamine using oleoyl-CoA, but not arachidonoyl-CoA, and lysophosphatidylinositol using arachidonoyl-CoA, but not oleoyl-CoA. Activity toward lysophosphatidylglycerol not detectable.
Pathway: Phospholipid metabolism; CDP-diacylglycerol biosynthesis; CDP-diacylglycerol from sn-glycerol 3-phosphate: step 2/3.
Similarity: Belongs to the 1-acyl-sn-glycerol-3-phosphate acyltransferase family.
Subcellular Location: Endoplasmic reticulum membrane ; Multi-pass membrane protein . Nucleus envelope . Mitochondrion .
Tissue Specificity: Widely expressed.
BioCyc pathways: CDP-diacylglycerol biosynthesis I
Reactome pathways: Glycerophospholipid biosynthesis; Synthesis of PA
GO function: 1-acylglycerol-3-phosphate O-acyltransferase activity (NAS)
GO process: CDP-diacylglycerol biosynthetic process (IEA); cellular lipid metabolic process (TAS); glycerophospholipid biosynthetic process (TAS); hematopoietic progenitor cell differentiation (IEA); phosphatidic acid biosynthetic process (TAS); phospholipid biosynthetic process (NAS); phospholipid metabolic process (TAS); small molecule metabolic process (TAS); triglyceride biosynthetic process (TAS)
GO component: endoplasmic reticulum membrane (TAS); integral component of membrane (IEA); mitochondrial outer membrane (TAS); mitochondrion (IDA); nucleus (IEA)
Domains: Phospholipid/glycerol acyltransferase